Pathway figure: RREB1 regulates different target genes in different cancers
Paper: Transcription Factor RREB1: from Target Genes towards Biological Functions. Ya-Nan Deng, et al. Int J Biol Sci. 2020;16(8):1463-1473. PMC7085234, F2
Automatic matches of the figure's words to Homo sapiens gene names (unchecked): RREB1, ARHGEF2, AR, ANKRD1, ANGPTL4
Automatic matches of the figure's words to Mus musculus gene names (unchecked): Rreb1, Arhgef2, Ar, Ankrd1, Angptl4

Caption: RREB1 regulates different target genes in different cancers. RREB1 exhibits multiple mechanisms of action in the development of cancer. Even for the same cancer, RREB1 has different target gene, and different target genes also play different roles in the development of cancer, such as AGAP2-AS1and ZIP3 in prostate cancer. RREB1 promotes the development of colorectal cancer through relieving the inhibition of MAPK pathway by miR-143/145 and circITGA7. Detaching from AR/RREB1 complex, RREB1 restores the expression of PSA.
